Caption: F1 type ATPase and glycerol-3-phosphate transport upregulated in vivo. Differentially expressed metabolic genes are shown, up- and downregulated genes are shown based on FDR < 0.01 and LOG2 fold change threshold > 2. Upregulated metabolic genes in vivo (green). Downregulated metabolic genes in vivo (red). Highlighted simplified pathways are glycolysis (blue), pentose phosphate pathway (orange), glycerol (pink) and myo-inositol metabolism (turquoise). Abbreviations are explained in .
Paper: Combined Transcriptome Sequencing of Mycoplasma hyopneumoniae and Infected Pig Lung Tissue Reveals Up-Regulation of Bacterial F1-Like ATPase and Down-Regulation of the P102 Cilium Adhesin in vivo. Tjerko Kamminga, et al. Front Microbiol. 2020;11:1679. PMC7379848, F4
Pathway figure: F1 type ATPase and glycerol-3-phosphate transport upregulated in vivo
